Relations of Homo sapiens HERC1 in Comparative Toxicogenomics Database, through Pathway Commons
Gene-to-gene relations here were derived automatically, often by joining two papers through a shared chemical. They need not mean that one gene acts on the other.

HERC1 has its state changed by AQP7 [PMID 11972053, 32406909]; AQP9 [PMID 11972053, 19341753, 32406909]; AS3MT [PMID 28537708, 32406909]; CTSL [PMID 23968587, 32406909]; CXCL8 [PMID 25435355, 28238931]; GSTO1 [PMID 16930657, 32406909]; HSPA1A [PMID 25435355, 31730894]; PNP [PMID 12928150, 19248796, 32406909]; SLCO1B1 [PMID 16479312, 32406909].
HERC1 is affected by (-)-epigallocatechin 3-gallate [PMID 22079256]; 2,3,7,8-tetrachlorodibenzodioxine [PMID 18762178]; Aflatoxin B2 alpha [PMID 30157460]; Arsenic Trioxide [PMID 20458559]; CGP 52608 [PMID 28238834]; Enterolactone [PMID 19167446]; FR900359 [PMID 37730182]; Lactic Acid [PMID 30851411]; aflatoxin B1 [PMID 30157460]; aluminium trifluoride [PMID 14960311]; arsenite(3-) [PMID 32406909]; benzo[a]pyrene [PMID 20106945, 21632981, 25435355, 27901495, 30157460]; bisphenol A [PMID 25181051, 33670352]; caffeine [PMID 35688186]; coumarin [PMID 35688186]; coumestrol [PMID 19167446]; dicrotophos [PMID 28302478]; hydrogen peroxide [PMID 18951874]; methotrexate [PMID 17400583]; potassium chromate [PMID 22079256]; sodium arsenite [PMID 17879257, 29361514]; trichostatin A [PMID 28542535]; urethane [PMID 28818685]; vorinostat [PMID 27188386].
HERC1 is in a complex with G3BP1; RORA.